Pathway: tRNA-queuosine biosynthesis
Organism: Finegoldia magna (strain ATCC 29328 / DSM 20472 / WAL 2508) (Peptostreptococcus magnus)

Class: tRNA modification

Member: S-adenosylmethionine:tRNA ribosyltransferase-isomerase, gene queA (FMG_0814), UniProt B0S1J2, EC 2.4.99.17
  7-aminomethyl-7-carbaguanosine(34) in tRNA + S-adenosyl-L-methionine = epoxyqueuosine(34) in tRNA + adenine + L-methionine + 2 H(+) [RHEA:32155]
  Location: Cytoplasm
  Evidence for the pathway: by sequence model
